RHEA:86663: (2E,7S,8E,11S)-7,11-dihydroxydodeca-2,8-dienoyl-[protein] + 3 malonyl-CoA + 3 H(+) = (6'S,10'S)-7',8'-dehydrozearalenol + holo-[ACP] + 3 CO2 + 3 CoA + H2O

Left side:
- (2E,7S,8E,11S)-7,11-dihydroxydodeca-2,8-dienoyl-[protein]: GENERIC:21272; reactive part O-[S-(7S,11S,2E,8E)-7,11-dihydroxydodeca-2,8-dienoylpantetheine-4'-phosphoryl]serine residue (CHEBI:747049)
- 3 x malonyl-CoA [malonyl-CoA(5−)]: CHEBI:57384; formula C24H33N7O19P3S, charge -5; SMILES CC(C)(COP(=O)([O-])OP(=O)([O-])OC[C@H]1O[C@@H](n2cnc3c(N)ncnc32)[C@H](O)[C@@H]1OP(=O)([O-])[O-])[C@@H](O)C(=O)NCCC(=O)NCCSC(=O)CC(=O)[O-]
- 3 x H(+) [hydron]: CHEBI:15378; formula H, charge 1; SMILES [H+]
Right side:
- (6'S,10'S)-7',8'-dehydrozearalenol [(6'S,10'S)-7',8′-dehydrozearalenol]: CHEBI:747048; formula C18H22O5, charge 0
- holo-[ACP]: GENERIC:9685; reactive part O-(pantetheine-4'-phosphoryl)-L-serine residue (CHEBI:64479)
- H2O [water]: CHEBI:15377; formula H2O, charge 0; SMILES O
- 3 x CO2 [carbon dioxide]: CHEBI:16526; formula CO2, charge 0; SMILES O=C=O
- 3 x CoA [coenzyme A(4−)]: CHEBI:57287; formula C21H32N7O16P3S, charge -4; SMILES CC(C)(COP(=O)([O-])OP(=O)([O-])OC[C@H]1O[C@@H](n2cnc3c(N)ncnc32)[C@H](O)[C@@H]1OP(=O)([O-])[O-])[C@@H](O)C(=O)NCCC(=O)NCCS
Status: approved, chemically balanced.

Literature: PMID:23356934, PMID:20222707
